Phenylpropanoid biosynthetic pathway in Ocimum sps
De novo sequencing and comparative analysis of holy and sweet basil transcriptomes. Shubhra Rastogi, et al. BMC Genomics. 2014;15(1):588. PMC4125705, F4

Phenylpropanoid biosynthetic pathway in Ocimum sps. Enzymes found in this study are colored in blue. Graphs represent the average log2fold change observed in the digital gene expression analysis. Abbreviations: DAHPS, 3-deoxy-D-arabino-heptulosonate 7-phosphate synthase; DHQS, 3-dehydroquinate synthase; DHQD, 3-dehydroquinate dehydratase; SD, shikimate dehydrogenase; SK, shikimate kinase; CS, chorismate synthase; CM, chorismate mutase; PAT, prephenate aminotransferase; ADT, arogenate dehydratase; ADH, arogenate dehydrogenase; PAL, phenylalanine ammonia lyase; C4H, cinnamate 4-hydroxylase; 4CL, 4-coumarate: CoA ligase; C3H, p-coumarate 3-hydroxylase; CS3′H, p-Coumaroyl shikimate 3′-hydroxylase; CCMT, cinnamate/p-coumarate carboxyl methyltransferase; COMT, caffeoyl O-methyl transferase; CCoAOMT, caffeoyl-CoA O-methyl transferase; CCR, cinnamoyl-CoA reductase; CAD, cinnamyl alcohol dehydrogenase; CAAT, coniferyl alcohol acetyl transferase; EGS, eugenol (and chavicol) synthase; TAT, tyrosine aminotransferase; HPPR, hydroxyphenylpyruvate reductase; HPPD, 4-hydroxyphenylpyruvate dioxygenase; RAS, rosmarinic acid synthase; CHS, chalcone synthase; CHI, chalcone isomerase; F3H, flavanone 3-hydroxylase; F3′H, flavonoid 3′-hydroxylase; DFR, dihydroflavonol 4-reductase; ANS/ LDOX, anthocyanidin synthase; AGT, anthocyanidin 3-O-glucoside 5-O-glucosyltransferase and UFGT, UDP-glucose: flavonoid 7-O-glucosyltransferase.

Possible Homo sapiens genes, matched automatically to the figure's text: CS, HPPD, COMT, CAD
